Reaction: alpha-D-glucose (MNXM1105027) + H2O2 (MNXM732620) = O2 (MNXM735438) + D-sorbitol (MNXM736685)
Mass and charge balanced.

The same reaction in each source database:
- KEGG: D-Sorbitol + Oxygen <=> alpha-D-Glucose + Hydrogen peroxide

Names: D-sorbitol:oxygen oxidoreductase; alditol oxidase
EC numbers: 1.1.3.41 (alditol oxidase)
Source identifiers: KEGG R11620
MetaNetX MNXR163396
